Ortholog: gap junction gamma-1 protein
KEGG ortholog K07616
Symbol: GJC1, GJA7, CX45

Functional classification
KEGG Orthology (KO) > Brite Hierarchies > Protein families: signaling and cellular processes > Transporters
Transporters > Other transporters > Pores ion channels

Genes in model organisms
Homo sapiens (human): GJC1
Mus musculus (house mouse): Gjc1
Rattus norvegicus (rat): Gjc1
Danio rerio (zebrafish): gjc4a.2, si:dkey-91f15.8, gjc4a.1, gjc4b, gjc1

Cross-references
GO: 0005243
TC: 1.A.24.2.4

References
Kanter HL et al. Molecular cloning of two human cardiac gap junction proteins, connexin40 and connexin45. J Mol Cell Cardiol 26:861-8 (1994) PMID:7966354
